Wdr46: innate immunity interactions
Curated in InnateDB. Organism: Mus musculus.

Eed interacts with Wdr46 (physical association). coimmunoprecipitation, stem cell, embryo, PMID 24457600; affinity chromatography technology, PMID 24457600